Reaction: GDP + H(+) + a 2-O-(alpha-D-mannosyl)-1-phosphatidyl-1D-myo-inositol = GDP-alpha-D-mannose + phosphatidylinositol 40:3(1-)
Mass and charge balanced.
Compounds:
- GDP (MNXM1103285; chebi:58189), C10H12N5O11P2, charge -3, SMILES NC1=NC2=C(N=CN2[C@@H]2O[C@H](COP(=O)([O-])OP(=O)([O-])[O-])[C@@H](O)[C@H]2O)C(=O)N1
- H(+) (MNXM1; mnx:PROTON), H, charge 1, SMILES [H+]
- a 2-O-(alpha-D-mannosyl)-1-phosphatidyl-1D-myo-inositol (MNXM728278; metacycM:1-PHOSPHATIDYL-MYO-INOSITOL-2-MANNOSE), C17H26O18P*2, charge -1, SMILES [*]C(=O)OC[C@H](COP(=O)([O-])O[C@H]1[C@H](O)[C@@H](O)[C@H](O)[C@@H](O)[C@H]1O[C@H]1O[C@H](CO)[C@@H](O)[C@H](O)[C@@H]1O)OC([*])=O
- GDP-alpha-D-mannose (MNXM1104188; chebi:57527), C16H23N5O16P2, charge -2, SMILES NC1=NC2=C(N=CN2[C@@H]2O[C@H](COP(=O)([O-])OP(=O)([O-])O[C@H]3O[C@H](CO)[C@@H](O)[C@H](O)[C@@H]3O)[C@@H](O)[C@H]2O)C(=O)N1
- phosphatidylinositol 40:3(1-) (MNXM730327; chebi:132692), C11H16O13P*2, charge -1, SMILES [*]C(=O)OC[C@H](COP(=O)([O-])O[C@@H]1[C@H](O)[C@H](O)[C@@H](O)[C@H](O)[C@H]1O)OC([*])=O

The same reaction in each source database:
- MetaCyc: GDP-alpha-D-mannose + a 1-phosphatidyl-1D-myo-inositol => a 2-O-(alpha-D-mannosyl)-1-phosphatidyl-1D-myo-inositol + GDP + H+

Names: phosphatidyl-myo-inositol alpha-mannosyltransferase
EC numbers: 2.4.1.345 (phosphatidyl-myo-inositol alpha-mannosyltransferase)
Source identifiers: MetaCyc 2.4.1.57-RXN
MetaNetX MNXR115153
